protein PUN1
KEGG ortholog K28942
Symbol: PUN1

Functional classification:
- KEGG Orthology (KO) > Brite Hierarchies > Protein families: signaling and cellular processes > Transporters
- Transporters > Other transporters > Pores ion channels

Genes in model organisms:
- Saccharomyces cerevisiae (budding yeast): PUN1
- Schizosaccharomyces pombe (fission yeast): pun1

Cross-references:
- TC: 1.H.1.4.1 1.H.1.4.2 1.H.1.4.3

References:
- Xu T et al. A profile of differentially abundant proteins at the yeast cell periphery during pseudohyphal growth. J Biol Chem 285:15476-15488 (2010) PMID:20228058
- Hosiner D et al. Pun1p is a metal ion-inducible, calcineurin/Crz1p-regulated plasma membrane protein required for cell wall integrity. Biochim Biophys Acta 1808:1108-19 (2011) PMID:21223946
